5alpha-Acetoxytaxa-4(20),11(12)-dien-10beta-ol (cpd08696) in ModelSEED biochemistry

formula C22H34O3, charge 0, mass 346.0; SMILES C=C1[C@@H](OC(C)=O)CC[C@@]2(C)C[C@H](O)C3=C(C)CC[C@@H](C[C@H]12)C3(C)C; InChIKey BMPKIAPYMZISRD-PQTWGXLHSA-N

Synonyms: 10bera-Hydroxytaxa-4(20),11-dien-5alpha-yl acetate; 10beta-Hydroxytaxa-4(20),11-dien-5alpha-yl acetate; 10beta-hydroxytaxa-4(20),11-dien-5alpha-yl acetate; Taxa-4(20),11(12)-dien-5alpha-acetoxy-10beta-ol

KEGG C11898; MetaCyc 10-BETA-HYDROXYTAXA-42011-DIEN-5-ALPH; ChEBI 50436

Formed in:
- NADPH + O2 + H+ + Taxa-4(20),11(12)-dien-5alpha-yl acetate => H2O + NADP + 5alpha-Acetoxytaxa-4(20),11(12)-dien-10beta-ol (rxn04182, EC 1.14.13.76)
- O2 + Taxa-4(20),11(12)-dien-5alpha-yl acetate + Reduced flavin <=> H2O + H+ + 5alpha-Acetoxytaxa-4(20),11(12)-dien-10beta-ol + Flavin (rxn48051, EC 1.14.14.105)
- O2 + Taxa-4(20),11(12)-dien-5alpha-yl acetate + reduced [NADPH--hemoprotein reductase] <=> H2O + H+ + 5alpha-Acetoxytaxa-4(20),11(12)-dien-10beta-ol + oxidized [NADPH--hemoprotein reductase] (rxn48970)
Consumed in:
- 5alpha-Acetoxytaxa-4(20),11(12)-dien-10beta-ol => 10-Deacetyl-2-debenzoylbaccatin III (rxn04192)
- NADPH + O2 + H+ + 5alpha-Acetoxytaxa-4(20),11(12)-dien-10beta-ol => H2O + NADP + 10beta,14beta-dihydroxytaxa-4(20),11-dien-5alpha-yl acetate (rxn16708, EC 1.14.13.-, 1.14.13.146)
- O2 + 5alpha-Acetoxytaxa-4(20),11(12)-dien-10beta-ol + Reduced flavin <=> H2O + H+ + Flavin + 10beta,14beta-dihydroxytaxa-4(20),11-dien-5alpha-yl acetate (rxn45029, EC 1.14.13.146)